MNXR132630: D-xylose 1-dehydrogenase

Reaction: NADH + D-xylono-1,5-lactone + H(+) = aldehydo-D-xylose + NAD(+)
Mass and charge balanced.
Compounds:
- NADH (MNXM10; chebi:57945), C21H27N7O14P2, charge -2, SMILES NC(=O)C1=CN([C@@H]2O[C@H](COP(=O)([O-])OP(=O)([O-])OC[C@H]3O[C@@H](N4C=NC5=C4N=CN=C5N)[C@H](O)[C@@H]3O)[C@@H](O)[C@H]2O)C=CC1
- D-xylono-1,5-lactone (MNXM1737; chebi:15867), C5H8O5, charge 0, SMILES O=C1OC[C@@H](O)[C@H](O)[C@H]1O
- H(+) (MNXM1; mnx:PROTON), H, charge 1, SMILES [H+]
- aldehydo-D-xylose (MNXM734573; chebi:15936), C5H10O5, charge 0, SMILES O=C[C@H](O)[C@@H](O)[C@H](O)CO
- NAD(+) (MNXM8; chebi:57540), C21H26N7O14P2, charge -1, SMILES NC(=O)C1=CC=C[N+]([C@@H]2O[C@H](COP(=O)([O-])OP(=O)([O-])OC[C@H]3O[C@@H](N4C=NC5=C4N=CN=C5N)[C@H](O)[C@@H]3O)[C@@H](O)[C@H]2O)=C1
EC numbers: 1.1.1.175 (D-xylose 1-dehydrogenase); 1.1.1.179 (D-xylose 1-dehydrogenase (NADP(+), D-xylono-1,5-lactone-forming)); 1.1.1.18 (inositol 2-dehydrogenase); 1.1.1.376 (L-arabinose 1-dehydrogenase [NAD(P)(+)]); 1.1.1.47 (glucose 1-dehydrogenase [NAD(P)(+)])

The same reaction in each source database:
- SABIO-RK 1614: NAD+ + D-Xylose = NADH + H+ + D-Xylonolactone
- VMH XNOX: Nicotinamide adenine dinucleotide + aldehydo-D-xylose => h + Nicotinamide adenine dinucleotide - reduced + D-Xylonolactone
